# Throbbing Headache
Organism: Homo sapiens
Source: DisGeNet, disease

Members (5):
- CSF3, GNRH1, IFNA2, IL6, OXT